microRNA: hsa-miR-625-5p
Species: Homo sapiens
Database: DIANA-TarBase

Experimentally supported targets (124):
ACO1, ACTB, ALDOA, ARCN1, ATXN10, ATXN1L, BAX, BAZ2A, BCL6, BCOR, BRD2, CALM1, CALU, CCND1, CERS2, CETN2, CFL1, CHST9, CLTC, CNTN1, COL1A1, CPNE1, CRTC2, DDX17, DENND11,
DNAJC10, DOP1A, EGR1, EIF4H, EPAS1, EXPH5, FBRSL1, FMNL1, FRS2, GANAB, GIGYF1, GNAS, GPAA1, HACD2, HIVEP1, HK1, HLA-DMB, HSBP1, HYOU1, IGF2, IGF2R, IL4R, IRF1, ISG20L2, ISL1,
JAZF1, KDM6B, LARP4, LATS1, LIF, LOXL2, LTAP1, MAP1B, MIDN, MKNK2, MLLT10, MMP2, MTCH2, MTCL2, MYL12A, NAA35, NDRG2, NEDD9, NFIA, NFKBIZ, NUP133, PISD, PKM, PLIN5, PNN,
PNPLA2, PPFIBP1, PPP2R1A, PRKAR1A, PRPF3, PTEN, PUM1, RAB14, RCC2, REL, REV3L, RIMKLB, RIOK3, RTN3, SCIMP, SERTAD2, SHMT2, SLC12A6, SLC25A44, SMARCC2, SOD2, SON, SPATA2, TEPSIN, THRAP3,
TM9SF2, TMED10, TMEM132A, TMX2, TNS3, TP53INP1, TPM3, TSPAN14, TWIST2, UFL1, USP48, WASF2, WDFY1, WEE1, XPO6, ZBTB18, ZBTB37, ZC3H12C, ZFP36L1, ZFP91, ZNF146, ZNF383, ZNF385D, ZSWIM4
